Pip5k1b, phosphatidylinositol-4-phosphate 5-kinase, type I, beta (Rattus norvegicus)

Lipid-related gene in the LIPID MAPS Proteome Database (LMP013314). Gene ID 309419. UniProt Q5CZZ9.

Synonyms: Pip5k1a;
Alternate names: phosphatidylinositol 4-phosphate 5-kinase type-1 beta; PIP5KIbeta; PIP5K1-beta; PIP5KIalpha; ptdIns(4)P-5-kinase beta; ptdIns(4)P-5-kinase 1 beta; phosphatidylinositol 4-phosphate 5-kinase type I beta; phosphatidylinositol-4-phosphate 5-kinase type-1 beta; phosphatidylinositol 4-phosphate 5-kinase type I alpha; phosphatidylinositol-4-phosphate 5-kinase type I alpha; phosphatidylinositol-4-phosphate 5-kinase, type 1 alpha; phosphatidylinositol-4-phosphate 5-kinase, type 1, beta;
Map Location: 1q51
EC Number: 2.7.1.68
Catalytic Activity: ATP + 1-phosphatidyl-1D-myo-inositol 4- phosphate = ADP + 1-phosphatidyl-1D-myo-inositol 4,5-bisphosphate.
Function: Participates in the biosynthesis of phosphatidylinositol 4,5-bisphosphate. Mediates RAC1-dependent reorganization of actin filaments. Contributes to the activation of PLD2. Together with PIP5K1A is required after stimulation of G-protein coupled receptors for stable platelet adhesion (By similarity)
Similarity: Contains 1 PIPK domain. {ECO:0000255 PROSITE- ProRule:PRU00781}.
Subcellular Location: Endomembrane system . Note=Associated with membranes
Subunit: Interacts with RAC1, AJUBA, PLD1, PLD2 and ARF1
KEGG pathways: Endocytosis; Fc gamma R-mediated phagocytosis; Focal adhesion; Inositol phosphate metabolism; Inositol phosphate metabolism, PI=> PIP2 => Ins(1,4,5)P3 => Ins(1,3,4,5)P4; Metabolic pathways; Phosphatidylinositol signaling system; Regulation of actin cytoskeleton
Reactome pathways: Disease; Metabolism; Metabolism of lipids and lipoproteins; misspliced LRP5 mutants have enhanced beta-catenin-dependent signaling; Phospholipid metabolism; PI Metabolism; RNF mutants show enhanced WNT signaling and proliferation; Signaling by Wnt; Signaling by WNT in cancer; Signal Transduction; Synthesis of PIPs at the plasma membrane; TCF dependent signaling in response to WNT; WNT mediated activation of DVL; XAV939 inhibits tankyrase, stabilizing AXIN
GO function: 1-phosphatidylinositol-4-phosphate 5-kinase activity (IEA); ATP binding (IEA)
GO component: membrane (IEA); uropod (IEA)
Domains: Phosphatidylinositol-4-phosphate 5-kinase; Phosphatidylinositol-4-phosphate 5-kinase, C-terminal; Phosphatidylinositol-4-phosphate 5-kinase, N-terminal domain; Phosphatidylinositol-4-phosphate 5-kinase, core; Phosphatidylinositol-4-phosphate 5-kinase, core, subgroup